NDUFA1 (Homo sapiens): relations recorded in Comparative Toxicogenomics Database
This database curates links between chemicals and genes. Its gene-to-gene pairs are inferred by rule, often only because both genes are linked to the same chemical, so the cited papers may not show a direct effect.

NDUFA1 controls expression of ATG7 [PMID 29078374].
NDUFA1 has its expression controlled by PON1 [PMID 21673326].
NDUFA1 has its state changed by AQP7 [PMID 11972053, 32406909]; AQP9 [PMID 11972053, 19341753, 32406909]; AS3MT [PMID 28537708, 32406909]; CTSL [PMID 23968587, 32406909]; GSTO1 [PMID 16930657, 32406909]; PNP [PMID 12928150, 19248796, 32406909]; SLCO1B1 [PMID 16479312, 32406909].
NDUFA1 is affected by 1-nitropyrene [PMID 29078374]; 3-methyladenine [PMID 29078374]; 4-hydroxyphenyl retinamide [PMID 16570282]; 5-methyl-4-oxido-2-pyrazin-4-iumcarboxylic acid [PMID 25352640]; Delta(9)-tetrahydrocannabinol [PMID 18454173]; Lactic Acid [PMID 30851411]; Selenium [PMID 19244175]; all-trans-retinoic acid [PMID 33167477]; arsenite(3-) [PMID 32406909]; benzo[a]pyrene [PMID 27901495]; benzo[e]pyrene [PMID 30157460]; bisphenol A [PMID 29027980, 29275510, 30903817, 33221593, 34585602, 35598803]; chloropicrin [PMID 26352163]; cobalt dichloride [PMID 19376846]; copper(II) sulfate [PMID 19549813]; cyclosporin A [PMID 25562108]; dicrotophos [PMID 28302478]; doxorubicin [PMID 29803840]; fenpyroximate [PMID 33512557]; hydralazine [PMID 17183730]; kojic acid [PMID 16595896]; lead(0) [PMID 37386098]; lipopolysaccharide [PMID 31059760]; methapyrilene [PMID 30157460]; ochratoxin A [PMID 17316727].
NDUFA1 is affected by paracetamol [PMID 25704631, 29067470, 31059760]; picoxystrobin [PMID 33512557]; potassium chromate [PMID 22714537]; pyrimidifen [PMID 33512557]; rotenone [PMID 33512557]; sodium arsenite [PMID 29361514, 34032870]; sunitinib [PMID 31533062]; taurine [PMID 29078374]; valproic acid [PMID 17183730, 19101580, 25979313, 29154799].
NDUFA1 is in a complex with G3BP1.